OptFlux repository model iCyh755: Methane metabolism
Organism: an organism that the file does not name
3 reactions and 4 genes.
The model file names no subsystems; reactions are grouped by the subsystem or pathway that their identifiers have in BiGG, VMH, KEGG or MetaCyc, so a group may be only a fragment of its pathway.

reaction | equation | compartment | EC | gene rule | PMID
D-Fructose-1,6-bisphosphate 1-phosphohydrolase | H2O + D-fructose-1,6-bisphosphate -> H+ + Phosphate + D-fructose-6-phosphate | cytosol | 3.1.3.11 | Cyan8802_0441 or Cyan8802_2468 | -
D-Fructose-1,6-bisphosphate D-glyceraldehyde-3-phosphate-lyase | D-fructose-1,6-bisphosphate <-> Glycerone-phosphate + Glyceraldehyde3-phosphate | cytosol | 4.1.2.13 | Cyan8802_0994 | -
(R)-2-phospho-3-sulfolactate phosphohydrolase | H2O + (2R)-Phosphosulfolactate -> H+ + Phosphate + (2R)-3-Sulfolactate | cytosol | 3.1.3.71 | Cyan8802_1515 | -